# C14E2.6, Protein C14E2.6 (Caenorhabditis elegans)

Lipid-related gene in the LIPID MAPS Proteome Database (LMP008352). Gene ID 182618. UniProt Q17988.

Synonyms: CELE_C14E2.6
GO function: hydrolase activity (IEA)
GO process: lipid metabolic process (IEA)
Domains: Alpha/Beta hydrolase fold; Fungal lipase-like domain